Abd-B (Abdominal B)
Drosophila melanogaster, DroID transcription factor to gene interactions

Targets from REDfly-18-JAN-11 (1):
ems
